Olfr167 (MGI:MGI:3030001)
Organism: Mus musculus
Type: Gene Ontology causal activity model

Annotated activities:
- Or2l5 acts causally upstream of or within G protein-coupled receptor signaling pathway [PMID 14611657]
- Or2l5 acts causally upstream of or within sensory perception of smell [PMID 14611657]
- Or2l5 has olfactory receptor activity [PMID 14611657]
Other statements:
- Or2l5 (located in membrane) [PMID 14611657]